Glyphosate
Drosophila melanogaster, Comparative Toxicogenomics Database, MeSH D000097797

Glyphosate results in increased expression of mRNA:
- DnaJ-1, Hr3, Hsc70-1, Hsp68 (PMID 36603486)

Glyphosate results in decreased expression of mRNA:
- Hsp22, Jheh1 (PMID 36603486)

Interactions in context:
- [Cadmium Chloride co-treated with methylmercuric chloride co-treated with Diethylhexyl Phthalate co-treated with bisphenol A co-treated with 4-nonylphenol co-treated with Benzo(a)pyrene co-treated with Glyphosate] results in decreased expression of ACT5C mRNA (PMID 36603486)
- [Cadmium Chloride co-treated with methylmercuric chloride co-treated with Diethylhexyl Phthalate co-treated with bisphenol A co-treated with 4-nonylphenol co-treated with Benzo(a)pyrene co-treated with Glyphosate] results in decreased expression of ALPHATUB84B mRNA (PMID 36603486)
- [Cadmium Chloride co-treated with methylmercuric chloride co-treated with Diethylhexyl Phthalate co-treated with bisphenol A co-treated with 4-nonylphenol co-treated with Benzo(a)pyrene co-treated with Glyphosate] results in decreased expression of CAT mRNA (PMID 36603486)
- [Cadmium Chloride co-treated with methylmercuric chloride co-treated with Diethylhexyl Phthalate co-treated with bisphenol A co-treated with 4-nonylphenol co-treated with Benzo(a)pyrene co-treated with Glyphosate] results in decreased expression of CNC mRNA (PMID 36603486)
- [Cadmium Chloride co-treated with methylmercuric chloride co-treated with Diethylhexyl Phthalate co-treated with bisphenol A co-treated with 4-nonylphenol co-treated with Benzo(a)pyrene co-treated with Glyphosate] results in decreased expression of CYP18A1 mRNA (PMID 36603486)
- [Cadmium Chloride co-treated with methylmercuric chloride co-treated with Diethylhexyl Phthalate co-treated with bisphenol A co-treated with 4-nonylphenol co-treated with Benzo(a)pyrene co-treated with Glyphosate] results in decreased expression of DNAJ-1 mRNA (PMID 36603486)
- [Cadmium Chloride co-treated with methylmercuric chloride co-treated with Diethylhexyl Phthalate co-treated with bisphenol A co-treated with 4-nonylphenol co-treated with Benzo(a)pyrene co-treated with Glyphosate] results in decreased expression of ECR mRNA (PMID 36603486)
- [Cadmium Chloride co-treated with methylmercuric chloride co-treated with Diethylhexyl Phthalate co-treated with bisphenol A co-treated with 4-nonylphenol co-treated with Benzo(a)pyrene co-treated with Glyphosate] results in decreased expression of HSP23 mRNA (PMID 36603486)
- [Cadmium Chloride co-treated with methylmercuric chloride co-treated with Diethylhexyl Phthalate co-treated with bisphenol A co-treated with 4-nonylphenol co-treated with Benzo(a)pyrene co-treated with Glyphosate] results in decreased expression of HSP68 mRNA (PMID 36603486)
- [Cadmium Chloride co-treated with methylmercuric chloride co-treated with Diethylhexyl Phthalate co-treated with bisphenol A co-treated with 4-nonylphenol co-treated with Benzo(a)pyrene co-treated with Glyphosate] results in decreased expression of HSP83 mRNA (PMID 36603486)
- [Cadmium Chloride co-treated with methylmercuric chloride co-treated with Diethylhexyl Phthalate co-treated with bisphenol A co-treated with 4-nonylphenol co-treated with Benzo(a)pyrene co-treated with Glyphosate] results in decreased expression of IMD mRNA (PMID 36603486)
- [Cadmium Chloride co-treated with methylmercuric chloride co-treated with Diethylhexyl Phthalate co-treated with bisphenol A co-treated with 4-nonylphenol co-treated with Benzo(a)pyrene co-treated with Glyphosate] results in decreased expression of MEF2 mRNA (PMID 36603486)
- [Cadmium Chloride co-treated with methylmercuric chloride co-treated with Diethylhexyl Phthalate co-treated with bisphenol A co-treated with 4-nonylphenol co-treated with Benzo(a)pyrene co-treated with Glyphosate] results in decreased expression of MET mRNA (PMID 36603486)
- [Cadmium Chloride co-treated with methylmercuric chloride co-treated with Diethylhexyl Phthalate co-treated with bisphenol A co-treated with 4-nonylphenol co-treated with Benzo(a)pyrene co-treated with Glyphosate] results in increased expression of MTNA mRNA (PMID 36603486)
- [Cadmium Chloride co-treated with methylmercuric chloride co-treated with Diethylhexyl Phthalate co-treated with bisphenol A co-treated with 4-nonylphenol co-treated with Benzo(a)pyrene co-treated with Glyphosate] results in increased expression of MTNB mRNA (PMID 36603486)
- [Cadmium Chloride co-treated with methylmercuric chloride co-treated with Diethylhexyl Phthalate co-treated with bisphenol A co-treated with 4-nonylphenol co-treated with Benzo(a)pyrene co-treated with Glyphosate] results in decreased expression of P38A mRNA (PMID 36603486)
- [Cadmium Chloride co-treated with methylmercuric chloride co-treated with Diethylhexyl Phthalate co-treated with bisphenol A co-treated with 4-nonylphenol co-treated with Benzo(a)pyrene co-treated with Glyphosate] results in decreased expression of SIRT1 mRNA (PMID 36603486)
- [Cadmium Chloride co-treated with methylmercuric chloride co-treated with Diethylhexyl Phthalate co-treated with bisphenol A co-treated with 4-nonylphenol co-treated with Benzo(a)pyrene co-treated with Glyphosate] results in decreased expression of SOD1 mRNA (PMID 36603486)
- [Cadmium Chloride co-treated with methylmercuric chloride co-treated with Diethylhexyl Phthalate co-treated with bisphenol A co-treated with 4-nonylphenol co-treated with Benzo(a)pyrene co-treated with Glyphosate] results in decreased expression of TL mRNA (PMID 36603486)

Effects on cell and tissue processes:
- [Cadmium Chloride co-treated with methylmercuric chloride co-treated with Diethylhexyl Phthalate co-treated with bisphenol A co-treated with 4-nonylphenol co-treated with Benzo(a)pyrene co-treated with Glyphosate] affects larval development (PMID 36603486)
- [[Cadmium Chloride co-treated with methylmercuric chloride co-treated with Diethylhexyl Phthalate co-treated with bisphenol A co-treated with 4-nonylphenol co-treated with Benzo(a)pyrene co-treated with Glyphosate] affects larval development] which affects pupation (PMID 36603486)
- Glyphosate affects pupation (PMID 36603486)
